Enzyme class EC 1.8.1.-: Oxidoreductases > Acting on a sulfur group of donors > With NAD(+) or NADP(+) as acceptor

Members:

- EC 1.8.1.1: Deleted entry
- EC 1.8.1.2: assimilatory sulfite reductase (NADPH). hydrogen sulfide + 3 NADP(+) + 3 H2O = sulfite + 3 NADPH + 4 H(+)
- EC 1.8.1.3: Deleted entry
- EC 1.8.1.4: dihydrolipoyl dehydrogenase. N(6)-[(R)-dihydrolipoyl]-L-lysyl-[protein] + NAD(+) = N(6)-[(R)-lipoyl]-L-lysyl-[protein] + NADH + H(+)
- EC 1.8.1.5: 2-oxopropyl-CoM reductase (carboxylating). coenzyme M + acetoacetate + NADP(+) = 2-oxopropyl-coenzyme M + CO2 + NADPH
- EC 1.8.1.6: cystine reductase. 2 L-cysteine + NAD(+) = L-cystine + NADH + H(+)
- EC 1.8.1.7: glutathione-disulfide reductase. 2 glutathione + NADP(+) = glutathione disulfide + NADPH + H(+)
- EC 1.8.1.8: protein-disulfide reductase. (1) [protein]-dithiol + NAD(+) = [protein]-disulfide + NADH + H(+). (2) [protein]-dithiol + NADP(+) = [protein]-disulfide + NADPH + H(+)
- EC 1.8.1.9: thioredoxin-disulfide reductase (NADPH). [thioredoxin]-dithiol + NADP(+) = [thioredoxin]-disulfide + NADPH + H(+)
- EC 1.8.1.10: CoA-glutathione reductase. glutathione + NADP(+) + CoA = CoA-glutathione + NADPH + H(+)
- EC 1.8.1.11: asparagusate reductase. 3-sulfanyl-2-(sulfanylmethyl)propanoate + NAD(+) = asparagusate + NADH + H(+)
- EC 1.8.1.12: trypanothione-disulfide reductase. trypanothione + NADP(+) = trypanothione disulfide + NADPH + H(+)
- EC 1.8.1.13: bis-gamma-glutamylcystine reductase. 2 gamma-L-glutamyl-L-cysteine + NADP(+) = bis-gamma-glutamylcystine + NADPH + H(+)
- EC 1.8.1.14: CoA-disulfide reductase. NADP(+) + 2 CoA = CoA-disulfide + NADPH + H(+)
- EC 1.8.1.15: mycothione reductase. (1) 2 mycothiol + NADP(+) = mycothione + NADPH + H(+). (2) 2 mycothiol + NAD(+) = mycothione + NADH + H(+)
- EC 1.8.1.16: glutathione amide reductase. 2 glutathione amide + NAD(+) = glutathione amide disulfide + NADH + H(+)
- EC 1.8.1.17: dimethylsulfone reductase. dimethyl sulfoxide + NAD(+) + H2O = dimethyl sulfone + NADH + H(+)
- EC 1.8.1.18: NAD(P)H sulfur oxidoreductase (CoA-dependent). (1) hydrogen sulfide + NADP(+) = sulfur + NADPH. (2) hydrogen sulfide + NAD(+) = sulfur + NADH
- EC 1.8.1.19: sulfide dehydrogenase. n sulfur + hydrogen sulfide + NADP(+) = (n+1) sulfur + NADPH
- EC 1.8.1.20: 4,4'-dithiodibutanoate disulfide reductase. 2 4-sulfanylbutanoate + NAD(+) = 4,4'-disulfanyldibutanoate + NADH + H(+)
- EC 1.8.1.21: dissimilatory dimethyldisulfide reductase. 2 methanethiol + NAD(+) = dimethyl disulfide + NADH + H(+)
- EC 1.8.1.22: dissimilatory sulfite reductase. [DsrC protein]-trisulfide + NAD(+) + 3 H2O = [DsrC protein]-dithiol + sulfite + NADH + 3 H(+)
